Organism: Homo sapiens

Regulation collected from pathway and interaction resources:
- ADAM10 (Disintegrin and metalloproteinase domain-containing protein 10) activates (majority of sources) or inhibits [this gene product] [SIGNOR, Wang; PMID 26284334]
- EGFR (Epidermal growth factor receptor) acts on [this gene product] [CellCall, CellPhoneDB, HPRD, PhosphoPoint; PMID 9528863]
- ERBB2 (Receptor tyrosine-protein kinase erbB-2) acts on [this gene product] [HPRD, PhosphoPoint; PMID 9662041]
- ERBB4 (Receptor tyrosine-protein kinase erbB-4) acts on [this gene product] [CellCall, HPRD, PhosphoPoint; PMID 11254912]
- AR (Androgen receptor) regulates transcription of [this gene product] [HTRIdb; PMID 20610535]
- MYCN (N-myc proto-oncogene protein) induces transcription of [this gene product] [HTRI, HTRIdb, DoRothEA confidence D; PMID 16093321]
- hsa-miR-200b-3p targets the mRNA of [this gene product] [miRTarBase; PMID 24762440]
- hsa-miR-200c targets the mRNA of [this gene product] [miRTarBase; PMID 24762440]
- Binding partners, no direction known: GMPPA [HINT, InnateDB, IntAct; PMID 26871637, 25416956]; KRT31 [HuRI, InnateDB, IntAct; PMID 25416956, 32296183]; MMP9 [HPRD, SPIKE; PMID 10706134, 16189514]; S100A4 [Lit-BM-17, SPIKE; PMID 19740107]; SGTA [HINT, HuRI, IntAct; PMID 25910212, 32296183]

Intercellular roles and location: cell surface, cell surface ligand, ecm, extracellular, intracellular, ligand, plasma membrane, plasma membrane transmembrane, secreted, transmembrane, transmembrane predicted
SignaLink pathways: Receptor tyrosine kinase

Target: BTC
Identifier: P35070
Protein name: Probetacellulin